FTH1P20 (Homo sapiens): relations recorded in Comparative Toxicogenomics Database

FTH1P20 is affected by 2-hydroxyethyl methacrylate [PMID 30497689]; Arsenic [PMID 32525701]; Copper [PMID 24690739]; Nicotine [PMID 23825647]; chloropicrin [PMID 26352163]; disulfiram [PMID 24690739]; methylparaben [PMID 31745603]; temozolomide [PMID 31758290]; tunicamycin [PMID 29453283].